Enzyme class EC 1.6.1.-: Oxidoreductases > Acting on NADH or NADPH > With NAD(+) or NADP(+) as acceptor

Members:

- EC 1.6.1.1: NAD(P)(+) transhydrogenase (Si-specific). NAD(+) + NADPH = NADH + NADP(+)
- EC 1.6.1.2: Transferred entry: 7.1.1.1 (proton-translocating NAD(P)(+) transhydrogenase)
- EC 1.6.1.3: NAD(P)(+) transhydrogenase. NAD(+) + NADPH = NADH + NADP(+)
- EC 1.6.1.4: NAD(P)(+) transhydrogenase (ferredoxin). 2 reduced [2Fe-2S]-[ferredoxin] + NADH + 2 NADP(+) + H(+) = 2 oxidized [2Fe-2S]-[ferredoxin] + NAD(+) + 2 NADPH
- EC 1.6.1.5: Transferred entry: 7.1.1.1 (proton-translocating NAD(P)(+) transhydrogenase)
